Organism: Pseudomonas aeruginosa PAO1
General function: Involved in carbon-carbon lyase activity
Specific function: Catalyzes the reversible retro-aldol cleavage of 2-keto- 3-deoxy-L-rhamnonate (KDR) to pyruvate and lactaldehyde. 2-keto-3- deoxy-L-mannonate, 2-keto-3-deoxy-L-lyxonate and 4-hydroxy-2- ketoheptane-1,7-dioate (HKHD) are also reasonably good substrates, although 2-keto-3-deoxy-L-rhamnonate is likely to be the physiological substrate

## Pathways
Fructose and mannose metabolism (pae00051); Microbial metabolism in diverse environments (pae01120)

## Metabolites
(S)-Lactaldehyde; 2-Dehydro-3-deoxy-L-rhamnonate; D-Lactaldehyde; Lactaldehyde; Pyruvic acid

## Gene Ontology
Function: carbon-carbon lyase activity; catalytic activity; lyase activity
Process: cellular aromatic compound metabolic process; cellular metabolic process; metabolic process

Protein: 2-keto-3-deoxy-L-rhamnonate aldolase (rhmA, PA4128); also called KDR aldolase, 2-dehydro-3-deoxyrhamnonate aldolase, 2-keto-3-deoxy acid sugar aldolase